Relations of Homo sapiens HBBP1 in Comparative Toxicogenomics Database, through Pathway Commons

HBBP1 is affected by benzo[a]pyrene [PMID 27901495]; clorgyline [PMID 19691856]; formaldehyde [PMID 23649840]; hydroquinone [PMID 29221148]; permethrin [PMID 37047231]; rotenone [PMID 29955902].